Relations of Homo sapiens TMEM147 in Comparative Toxicogenomics Database, through Pathway Commons
Gene-to-gene relations here were derived automatically, often by joining two papers through a shared chemical. They need not mean that one gene acts on the other.

TMEM147 has its state changed by AQP7 [PMID 11972053, 32406909]; AQP9 [PMID 11972053, 19341753, 32406909]; AS3MT [PMID 28537708, 32406909]; CTSL [PMID 23968587, 32406909]; GSTO1 [PMID 16930657, 32406909]; PNP [PMID 12928150, 19248796, 32406909]; SLCO1B1 [PMID 16479312, 32406909].
TMEM147 is affected by Lactic Acid [PMID 30851411]; aflatoxin B1 [PMID 27153756]; arsenite(3-) [PMID 32406909]; bisphenol A [PMID 21786754, 30903817]; copper(II) sulfate [PMID 19549813]; cyclosporin A [PMID 20106945]; diazinon [PMID 22964155]; diuron [PMID 35967413]; doxorubicin [PMID 29803840]; ethyl methanesulfonate [PMID 23649840]; hydrogen peroxide [PMID 20044591]; methyl methanesulfonate [PMID 23649840]; sodium arsenite [PMID 25879800]; valproic acid [PMID 23179753, 27188386, 29154799].
TMEM147 is in a complex with G3BP1.